HsiB2 (hsiB2, PA1657)

Organism: Pseudomonas aeruginosa PAO1
Location: Cytoplasmic
General function: protein secretion by the type VI secretion system, protein secretion by the type VI secretion system